faa (ZFIN:ZDB-GENE-070117-2051)
GO-CAM causal activity model. Organism: Danio rerio.

Annotated activities:
- ZDB-GENE-070117-2051 acts causally upstream of or within ventricular system development [PMID 9007242]
- ZDB-GENE-070117-2051 acts causally upstream of or within hindbrain development [PMID 9007242]
- ZDB-GENE-070117-2051 acts causally upstream of or within central nervous system maturation [PMID 9007242]